PLP and TDP de novo synthesis pathway in Saccharomyces cerevisiae
Vitamin requirements and biosynthesis in Saccharomyces cerevisiae . Thomas Perli, et al. Yeast. 2020 Apr;37(4):283-304. PMC7187267, F1

PLP and TDP de novo synthesis pathway in Saccharomyces cerevisiae. D‐glyceraldehyde 3‐phosphate, L‐glutamine, and keto‐D‐ribose 5‐phosphate are converted to PLP by the catalytic activity of the SNO1, 2,3 and SNZ1, 2,3 gene products . Gcn4 acts as positive regulator of de novo PLP biosynthesis, whereas Bas1 acts as an inhibitor. Gcn4 is inhibited by amino acids and activated under amino‐acid starvation. Bas1 instead is upregulated in the presence of glycine. PN, PM, and PL are imported by Tpn1. PN is converted at the expense of ATP to PNP by Bud16 whereupon Pdx3, produces PLP and hydrogen peroxide in an oxygen‐dependent reaction. Similarly, PLP can be formed starting from PM in two steps by action of Bud16 and Pdx3, with PMP as intermediate. Moreover, PL can also be converted to PLP by action of Bud16. PLP is used as cofactor or converted to HMP‐P by one of the four homologous enzymes Thi5, Thi11, Thi12, and Thi13, under consumption of L‐histidine. HMP‐P is the intermediate for the formation of the pyrimidyl moiety of thiamine (shown in cyan). Thi20 and Thi21 further phosphorylate HMP‐P to HMP‐PP. The thiazole moiety (shown in yellow) is synthesized by activity of Thi4 in a suicide mechanism, leading to HET‐P. HMP‐PP and HET‐P are merged by the gene product of THI6 to TMP. The following reaction catalyzed by an acid phosphatase (EC number 3.1.3.2) yields thiamine. Thiamine can be taken up with the aid of the transporter Thi10. Finally, thiamine is converted to its biologically active form TDP under consumption of ATP by Thi80. Pdc2, Thi2, and Thi3 are responsible for the upregulation of transcription of THI5/11/12/13, THI20/21, THI6 and THI4. Alcohol and methyl substitutions on the pyridoxine pyrimide ring are shown in magenta and purple, respectively. Metabolites, proteins, and positive regulators are shown in bold, blue, and green, respectively. ATP, adenosine triphosphate; HET‐P, 5‐(2‐hyroxylethyl)‐4‐methylthiazole phosphate; HMP‐P, 4‐amino‐2‐methyl‐5‐pyrimidine phosphate; HMP‐PP, 4‐amino‐2‐methyl‐5‐pyrimidine diphosphate; PL, pyridoxal; PLP, pyridoxal‐5'‐phosphate; PM, pyridoxamine; PMP, pyridoxamine‐5'‐phosphate; PN, pyridoxine; PNP, pyridoxine‐5'‐phosphate; TDP, thiamine diphosphate; TMP, thiamine phosphate [Colour figure can be viewed at http://wileyonlinelibrary.com]

Text mining of the figure suggests these Homo sapiens genes: PNP, PLP1, WDTC1, IMMT, MFAP1, EMP1
